alpha-D-Man-(1->2)-alpha-D-Man-(1->2)-alpha-D-Man-(1->3)-[alpha-D-Man-(1->6)]-beta-D-Man-(1->4)-beta-D-GlcNAc-(1->4)-alpha-D-GlcNAc-diphosphodolichol (cpd43362) in ModelSEED biochemistry

Formed in:
- 2 GDP-mannose + alpha-D-Man-(1->3)-[alpha-D-Man-(1->6)]-beta-D-Man-(1->4)-beta-D-GlcNAc-(1->4)-alpha-D-GlcNAc-diphosphodolichol <=> 2 GDP + 2 H+ + alpha-D-Man-(1->2)-alpha-D-Man-(1->2)-alpha-D-Man-(1->3)-[alpha-D-Man-(1->6)]-beta-D-Man-(1->4)-beta-D-GlcNAc-(1->4)-alpha-D-GlcNAc-diphosphodolichol (rxn49884)
Consumed in:
- Dolichyl beta-D-mannosyl phosphate + alpha-D-Man-(1->2)-alpha-D-Man-(1->2)-alpha-D-Man-(1->3)-[alpha-D-Man-(1->6)]-beta-D-Man-(1->4)-beta-D-GlcNAc-(1->4)-alpha-D-GlcNAc-diphosphodolichol <=> H+ + Dolichyl phosphate + alpha-D-Man-(1->2)-alpha-D-Man-(1->2)-alpha-D-Man-(1->3)-[alpha-D-Man-(1->3)-alpha-D-Man-(1->6)]-beta-D-Man-(1->4)-beta-D-GlcNAc-(1->4)-alpha-D-GlcNAc-diphosphodolichol (rxn49885)